Ortholog: marneral oxidase
KEGG ortholog K23805
Symbol: CYP71A16
EC: 1.14.-.-

## Genes in model organisms
  Arabidopsis thaliana (thale cress): CYP71A16
